Organism: Homo sapiens

Ligands in cell-cell communication lists:
- GDNF (Glial cell line-derived neurotrophic factor): listed by LRdb, OmniPath ligrecextra, Ramilowski 2015, iTALK; putative

Receptor: SLC44A5
Protein name: Choline transporter-like protein 5